Pathway figure: BR Biosynthesis Pathway.A simplified scheme of the BR biosynthesis pathway including steps of early and late C-6 oxidation that lead to the synthesis of BL (; )
Paper: Brassinosteroids and Plant Steroid Hormone Signaling. Gerard J. Bishop, et al. Plant Cell. 2002;14(Suppl):s97-s110. PMC151250, Figure 2
Automatic matches of the figure's words to Homo sapiens gene names (unchecked): CPD

Caption: BR Biosynthesis Pathway.A simplified scheme of the BR biosynthesis pathway including steps of early and late C-6 oxidation that lead to the synthesis of BL (; ). Mutations in genes coding for key biosynthetic enzymes are in bold. det-2, DEETIOLATED-2, steroid 5α reductase (); dwf4, DWARF4 cytochrome P450 CYP90B, C-22 hydroxylase (); cpd, CONSTITUTIVE PHOTOMORPHOGENIC and DWARFISM cytochrome P450 CYP90A, C-23 hydroxylase (); dx, DWARF cytochrome P450 CYP85, C-6 oxidase (, ; ); DDWF, DARK-INDUCED dwf-LIKE-1, cytochrome P450 CYP92A6, C-2 hydroxylase ().
